Mechanistic diagram for microglial IRF5/4 activation
Phosphorylation of Microglial IRF5 and IRF4 by IRAK4 Regulates Inflammatory Responses to Ischemia. Conelius Ngwa, et al. Cells. 2021 Feb;10(2):276. PMC7912637, F6

Mechanistic diagram for microglial IRF5/4 activation. Upon DAMPs’ Stimulation, a Myddosome is formed in the cytoplasm to phosphorylate IRF5. P-IRF5 then translocates into the nucleus and bind to ISRE to regulate the expression of pro-inflammatory mediators. IL4 signaling, however, triggers activation of STAT6-Jmjd3-IRF4 pathway. IRF4 competes with IRF5 for MyD88 binding and the IRF5-IRF4 regulatory axis regulates microglial activation in a balanced way.

Text mining of the figure suggests these Homo sapiens genes: IL4, TLR4, IL4R, IRF4, MYD88, IRF5, ARG1, IRAK4, TRAF6
